A drug

## Properties
- Formula: C16H17NO5S
- Exact mass: 335.0827
- Mol weight: 335.38

## Efficacy
- Antithrombotic, Thromboxane A2 (TXA2) receptor antagonist

## Targets
- TBXA2R

## Pathways of the targets
- Neuroactive ligand-receptor interaction (hsa04080)
- Platelet activation (hsa04611)

## Class
- Anti-allergic agent
- DG01517  Thromboxane A2 receptor antagonist

The drug described above: Sulotroban (USAN/INN)
KEGG drug D05970

## Classification
- Drug groups > Anti-allergic agent > DG01517  Thromboxane A2 receptor antagonist
- Target-based classification of drugs > G Protein-coupled receptors > Rhodopsin family > Thromboxane > TBXA2R

## Comment
- Glomerulonephritis treatment

## Cross-references
- CAS: 72131-33-0
- PubChem: 47207628
- LigandBox: D05970
- NIKKAJI: J21.727A
